L-phenylalanine degradation in Xenopus tropicalis (Western clawed frog) (Silurana tropicalis)

Class: Amino-acid degradation

Sub-pathway: acetoacetate and fumarate from L-phenylalanine
Step 3 of 6: 4-hydroxyphenylpyruvate dioxygenase, gene hpd, UniProt Q5BKL0, EC 1.13.11.27
  3-(4-hydroxyphenyl)pyruvate + O2 => homogentisate + CO2 [RHEA:16189]
  Cofactors: Fe cation
  Location: Cytoplasm. Endoplasmic reticulum membrane; Peripheral membrane protein. Golgi apparatus membrane; Peripheral membrane protein
  Function: Catalyzes the conversion of 4-hydroxyphenylpyruvic acid to homogentisic acid, one of the steps in tyrosine catabolism.
